splicing factor 3B subunit 3
KEGG ortholog K12830
Symbol: SF3B3, SAP130, RSE1

[Pathways]
* Spliceosome (map03040)

[Functional classification]
* KEGG Orthology (KO) > Brite Hierarchies > Protein families: genetic information processing > Transcription machinery
* KEGG Orthology (KO) > Brite Hierarchies > Protein families: genetic information processing > Spliceosome
* KEGG Orthology (KO) > Brite Hierarchies > Protein families: genetic information processing > Chromosome and associated proteins
* Transcription machinery > Eukaryotic type > RNA polymerase II system > Coactivators > SAGA/TFTC/STAGA complex
* Spliceosome > Complex A > U2 snRNP components > U2 snRNP specific factors
* Spliceosome > Complex B > U2 snRNP components > U2 snRNP specific factors
* Spliceosome > Complex C > U2 snRNP components > U2 SnRNP specific factors
* Chromosome and associated proteins > Eukaryotic type > Histone modification proteins > HAT complexes > STAGA complex
* Chromosome and associated proteins > Eukaryotic type > Histone modification proteins > HAT complexes > TFTC complex

[Genes in model organisms]
* Homo sapiens (human): SF3B3
* Mus musculus (house mouse): Sf3b3
* Drosophila melanogaster (fruit fly): Sf3b3
* Caenorhabditis elegans (nematode): teg-4
* Saccharomyces cerevisiae (budding yeast): RSE1
* Arabidopsis thaliana (thale cress): AT3G11960, SAP130a, SAP130b
* Rattus norvegicus (rat): Sf3b3
* Danio rerio (zebrafish): sf3b3
* Schizosaccharomyces pombe (fission yeast): prp12
* Oryza sativa japonica (Japanese rice): 4328237, 4342674

[References]
* Wang Q et al. Interactions of the yeast SF3b splicing factor. Mol Cell Biol 25:10745-54 (2005) doi:10.1128/MCB.25.24.10745-10754.2005
* Martinez E et al. Human STAGA complex is a chromatin-acetylating transcription coactivator that interacts with pre-mRNA splicing and DNA damage-binding factors in vivo. Mol Cell Biol 21:6782-95 (2001) doi:10.1128/MCB.21.20.6782-6795.2001
* Chen EJ et al. A link between secretion and pre-mRNA processing defects in Saccharomyces cerevisiae and the identification of a novel splicing gene, RSE1. Mol Cell Biol 18:7139-46 (1998) PMID:9819400
